ModelSEED biochemistry: reactions without an EC number (Primary Database) (part 33 of 108)

21104 reactions.

GDP-mannose + Man-13-Man-12-Man-12-Man-Proteins <=> GDP + H+
  unnamed reaction, rxn44703; MetaCyc RXN-19017; not balanced as written (MI:C:-33/H:-55/N:-1/O:-27/R:-3|CI:-1)
(R)-3-(4-hydroxyphenyl)lactoyl-CoA <=> H2O + 4-Coumaroyl-CoA
  unnamed reaction, rxn44705; dG'0 0.6 +/- 0.4 kcal/mol (eQuilibrator); MetaCyc RXN-19898; Rhea 60108, 60109, 60110, 60111
S-Adenosyl-L-methionine + 9-mercaptodesthiobiotin => L-Methionine + H+ + BIOT + 5'-Deoxyadenosine
  unnamed reaction, rxn44707; MetaCyc RXN-17473
2 ETF-Oxidized + Peptidyl-Carrier-Protein-L-proline <=> H+ + 2 ETF-Reduced + PCP-pyrrole-2-carboxylate
  unnamed reaction, rxn44710; MetaCyc RXN-19070
O2 + FMNH2 + 2-adamantanone => H2O + FMN + 4-oxahomoadamantan-5-one
  unnamed reaction, rxn44711; MetaCyc R423-RXN
Geranyldiphosphate + Esculetin => PPi + 8-geranylesculetin
  unnamed reaction, rxn44712; MetaCyc RXN-18496; Rhea 51864, 51865, 51866, 51867
ATP + 4-hydroxy-2,2'-bipyrrole-5-carbaldehyde + 2-methyl-3-pentyl-1H-pyrrole <=> ADP + Phosphate + H+ + norprodigiosin
  unnamed reaction, rxn44714; MetaCyc RXN-15788
H2O + O2 + Tubulin-acetyl-L-lysine <=> H2O2 + Acetamide + CPD-8649
  unnamed reaction, rxn44717; MetaCyc RXN-18454
3 ATP + L-Alanine + L-Tryptophan + Anthranilate => H2O + 3 PPi + 3 AMP + 2 H+ + ardeemin FQ
  unnamed reaction, rxn44718; MetaCyc RXN-15762
NADPH + O2 + H+ + Colcemid => H2O + NADP + Formaldehyde + Deacetylcolchicine
  demecolcine demethylase, rxn44719; MetaCyc RXN-9209
71-dihydroxychlorophyllide a <=> H2O + Chlorophyllide b
  unnamed reaction, rxn44721; MetaCyc RXN-18400
prenyl-P-P-GlcNAc-ManNAc-P-Gro + UDP-GalNAc <=> H+ + UMP + (1-O-phosphoryl-N-acetyl-beta-D-galactosaminyl)-sn-glycerophospho-4-O-N-acetyl-beta-D-mannosaminyl-(1->4)-N-acetyl-alpha-D-glucosaminyl-diphospho-ditrans,octacis-undecaprenol
  unnamed reaction, rxn44724; MetaCyc RXN-18057
anidulafungin => echinocandin B nucleus
  unnamed reaction, rxn44725; MetaCyc RXN-16525; not balanced as written (MI:C:24/H:22/O:2)
O2 + Reduced flavin + trans-ABA alcohol <=> 2 H2O + H+ + Flavin + (+)-trans-ABA aldehyde
  unnamed reaction, rxn44726; MetaCyc RXN-19716
e- + Oxidized-Rusticyanins <=> Reduced-Rusticyanins
  unnamed reaction, rxn44727; MetaCyc RXN-15825, RXN-15834; not balanced as written (MI:R:-1|CI:-1)
O2 + Donor-H2 + 4-hydroxyzeaxanthin <=> H2O + Acceptor + 4,4-dihydroxyzeaxanthin
  unnamed reaction, rxn44728; MetaCyc RXN-18962; not balanced as written (CPDFORMERROR)
H2O + O2 + adenylylcoelenterazine disulfonate => AMP + H+ + coelenterazine disulfonate dioxetanone
  unnamed reaction, rxn44729; MetaCyc RXN-18872
NADPH + H+ + GDP-6-deoxy-4-keto-L-xylo-heptose <=> NADP + GDP-6-deoxy-L-gluco-heptose
  unnamed reaction, rxn44731; dG'0 -2.2 +/- 0.4 kcal/mol (eQuilibrator); MetaCyc RXN-16169
Alpha-Allophycocyanins-PCB84 <=> L-Cysteine-Desulfurases + (2R,3E)-phycocyanobilin
  unnamed reaction, rxn44732; MetaCyc RXN-15996
O2 + 2 H+ + 4alpha-hydroxymethyl-5alpha-cholesta-8,24-dien-3beta-ol + 2 FERROCYTOCHROME-B5 <=> 2 H2O + 4alpha-formyl-5alpha-cholesta-8,24-dien-3beta-ol + 2 FERRICYTOCHROME-B5
  4alpha-hydroxymethyl-5alpha-cholesta-8,24-dien-3beta-ol dehydrogenase, rxn44733; MetaCyc RXN66-316
H2O + 2-Hydroxy-6-oxonona-2,4-diene-1,9-dioate => Succinate + H+ + (2Z)-2-hydroxypenta-2,4-dienoate
  unnamed reaction, rxn44734; dG'0 -12.7 +/- 0.7 kcal/mol (eQuilibrator); MetaCyc MHPCHYDROL-RXN
3 H+ + 3-Prime-Phosphate-Terminated-DNAs + DNA-Ligase-L-lysine-adenylate <=> BCCP-monomers + DNA-with-3-prime-pp-5-prime-A-cap
  unnamed reaction, rxn44735; MetaCyc RXN-17937
O2 + 2 H+ + Palmitoyl-CoA + 2 FERROCYTOCHROME-B5 <=> 2 H2O + 2 FERRICYTOCHROME-B5 + (6Z)-hexadec-6-enoyl-CoA
  unnamed reaction, rxn44736; MetaCyc RXN-16065
Acetyl-CoA + 2-trans-nonenoyl-CoA <=> CoA + 4-trans-3-oxo-undecenoyl-CoA
  unnamed reaction, rxn44744; dG'0 7.4 +/- 0.4 kcal/mol (eQuilibrator); MetaCyc RXN-14793
2 H2O + Crocetin dialdehyde + 2 Acceptor <=> 2 H+ + Crocetin + 2 Donor-H2
  unnamed reaction, rxn44745; MetaCyc RXN-8470; not balanced as written (CPDFORMERROR)
ATP + L-Phenylalanine + CPD-17917 <=> PPi + AMP + H+ + CPD-17918
  aureobasidin A synthetase, rxn44746; MetaCyc RXN-16639
H2O + Jasmonoyl-Amino-Acid-Conjugates <=> Jasmonic-Acids + L-Amino-Acids
  unnamed reaction, rxn44748; MetaCyc RXN-18493
GSH + 3-Hexenol <=> 3-(glutathion-S-yl)-hexan-1-ol
  unnamed reaction, rxn44749; dG'0 -5.2 +/- 0.8 kcal/mol (eQuilibrator); MetaCyc RXN-19626
ATP + H+ + Glyphosate => Adenine + alpha-D-ribose-1-[N-(phosphonomethyl)glycine] 5-triphosphate
  unnamed reaction, rxn44750; MetaCyc RXN-17957
O2 + Reduced flavin + (11R)-dihydroartemisinic aldehyde <=> H2O + 2 H+ + Flavin + dihydroarteannuic acid
  unnamed reaction, rxn44752; MetaCyc RXN-8055
H2O + (2E,11Z)-octadecenoyl-CoA <=> (S)-3-hydroxy-(11Z)-octadecenoyl-CoA
  unnamed reaction, rxn44753; dG'0 -0.6 +/- 0.4 kcal/mol (eQuilibrator); MetaCyc RXN-17785
UDPglucuronate + C8-beta-glucuronosyl-bilirubin-IX alpha <=> UDP + Bilirubin-bisglucuronoside
  unnamed reaction, rxn44754; dG'0 3.6 +/- 0.7 kcal/mol (eQuilibrator); MetaCyc RXN-19360
CTP + 2-Hydroxyethylphosphonate <=> PPi + 2-hydroxyethylphosphonate-CMP
  unnamed reaction, rxn44755; MetaCyc RXN-19876; Rhea 63420, 63421, 63422, 63423
H2O + ETR-Quinones + Protein-L-methionine <=> ETR-Quinols + Protein-L-methionine-R-S-oxides
  unnamed reaction, rxn44756; MetaCyc RXN-17663
NADP + (2S)-2-Amino-8-hydroxydecanoic acid <=> NADPH + H+ + L-2-amino-8-oxodecanoate
  2-amino-8-hydroxydecanoate dehydrogenase, rxn44757; dG'0 6.4 +/- 0.3 kcal/mol (eQuilibrator); MetaCyc RXN-16667
NADPH + O2 + Triethylamine => H2O + NADP + N,N-diethylethanamine oxide
  unnamed reaction, rxn44758; MetaCyc RXN-13590
DON => 15-ADON
  unnamed reaction, rxn44761; MetaCyc RXN-17048; not balanced as written (MI:C:-2/H:-2/O:-1)
H2O2 + 2 (3,4-dimethoxyphenyl)methanol => 2 H2O + 2 VA*
  unnamed reaction, rxn44762; MetaCyc RXN-17136; Rhea 30271, 30272, 30273, 30274
(S)-4-Hydroxymandelate + ETR-Quinones <=> 4-Hydroxybenzoylformate + ETR-Quinols
  unnamed reaction, rxn44763; MetaCyc 4-HYDROXYMANDELATE-OXY-RXN
O2 + Reduced flavin + Taxusin <=> H2O + H+ + Flavin + 2alpha-hydroxytaxusin
  unnamed reaction, rxn44764; MetaCyc RXN-13486
O2 + 2 H+ + YC-17 + 2 Reduced-ferredoxins <=> H2O + Methymycin + 2 Oxidized-ferredoxins
  unnamed reaction, rxn44765; MetaCyc RXN-15100
UDP-glucose + rebaudioside B <=> UDP + 19-O-beta-glucopyranosyl-13-O-(beta-glucopyranosyl(1-2)-beta-glucopyranosyl(1-3))-beta-glucopyranosyl-13-hydroxykaur-16-en-19-oic acid
  bebaudioside B 19-O-UDP glucosyltransferase, rxn44767; MetaCyc RXN-13518; Rhea 61760, 61761, 61762, 61763
NADP + 22-hydroxy-docosanoyl-CoA <=> NADPH + H+ + 22-oxo-behenoyl-CoA
  unnamed reaction, rxn44768; dG'0 6.9 +/- 0.3 kcal/mol (eQuilibrator); MetaCyc RXN-12156
2 H+ + 2 e- + Protein-L-methionine-S-S-oxides <=> H2O + Protein-L-methionine
  unnamed reaction, rxn44769; MetaCyc RXN-17651; not balanced as written (MI:R:-2|CI:-2)
H2O2 + Quinol => 2 H2O + Chinone
  unnamed reaction, rxn44770; MetaCyc RXN-19775
Sphinganine + ACYL-COA <=> CoA + H+ + CPD3DJ-82
  unnamed reaction, rxn44771; MetaCyc RXN-7792
O2 + 2 H+ + 24-Ethylidene lophenol + 2 FERROCYTOCHROME-B5 <=> H2O + 4alpha-hydroxymethyl-stigmasta-7,24(241)-dien-3beta-ol + 2 FERRICYTOCHROME-B5
  unnamed reaction, rxn44772; MetaCyc RXN-11935
O2 + 4'-O-Methylnorbelladine + Reduced flavin <=> 2 H2O + H+ + Flavin + N-Demethylnarwedine
  unnamed reaction, rxn44775; MetaCyc RXN-18123
2 H2O + Xylogalacturonan <=> D-Galacturonate + beta-Xyl-(1->3)-D-GalA
  unnamed reaction, rxn44777; MetaCyc RXN-19791; not balanced as written (MI:C:-11/H:-15/O:-9/R:-2|CI:1)
O2 + 2 H+ + 2 FERROCYTOCHROME-B5 + Palmitoleoyl-lipid <=> 2 H2O + 2 FERRICYTOCHROME-B5 + CPD-17413
  unnamed reaction, rxn44778; MetaCyc RXN-16163
NADPH + O2 + H+ + 2-methyl-2-butanol => H2O + NADP + 2-methyl-butan-2,3-diol
  unnamed reaction, rxn44779; MetaCyc RXN-17668
NAD + (-)-trans-Carveol <=> NADH + H+ + Carvol
  unnamed reaction, rxn44780; dG'0 2.2 +/- 0.4 kcal/mol (eQuilibrator); MetaCyc RXN-14151; Rhea 25844, 25845, 25846, 25847
S-Adenosyl-L-methionine + a cis-delta19-37-hydroxy-38-methyl-C57:1-[acp] <=> S-Adenosyl-homocysteine + H+ + a cis-delta19-37-methoxy-38-methyl-C57:1-[acp]
  unnamed reaction, rxn44782; MetaCyc RXN-15340
H+ + 2-Oxo-4-phosphonobutanoate + Aminated-Amine-Donors <=> 2-amino-4-phosphonobutanoate + Deaminated-Amine-Donors
  2-amino-4-phosphonobutyrate synthase, rxn44783; MetaCyc RXN-15077; not balanced as written (CI:-1)
Malonyl-acyl-carrierprotein- + a cis-delta17-C36:1-[acp] <=> CO2 + ACP + a cis-delta19-3-oxo-C38:1-[acp]
  cis-delta19-3-oxo-C38:1-[acyl-carrier protein] synthase, rxn44785; MetaCyc RXN1G-1003
UDP-glucose + Cosmetin <=> UDP + H+ + apigenin-7-O-gentiobioside
  unnamed reaction, rxn44786; dG'0 -3.0 +/- 0.6 kcal/mol (eQuilibrator); MetaCyc RXN-13800
O2 + Donor-H2 + 3-[(1E,4R)-4-hydroxycyclohex-2-en-1-ylidene]-2-oxopropanoate <=> H2O + Acceptor + 3-[(2E,5R)-5-hydroxy-7-oxabicyclo[4.1.0]heptan-2-ylidene]-2-oxopropanoate
  unnamed reaction, rxn44787; MetaCyc RXN-16299; not balanced as written (CPDFORMERROR)
ATP + NADPH + H+ + L-Homoserine + CPD-18059 <=> H2O + NADP + PPi + AMP + ACP + prefusarin
  unnamed reaction, rxn44788; MetaCyc RXN-16739; not balanced as written (CI:-1)
O2 + FMNH2 + Medermycin => H2O + FMN + mederrhodin A
  unnamed reaction, rxn44791; MetaCyc RXN-18117
H2O + ginsenoside Rd => D-Glucose + 20(S)-ginsenoside Rg3
  unnamed reaction, rxn44793; MetaCyc RXN-11139; Rhea 38343, 38344, 38345, 38346
H2O + 4(5)-epoxy-17S-hydroxy-docosahexaenoate <=> (4S,5Z,7E,9E,13Z,15E,17S,19Z)-4,11,17-trihydroxydocosa-5,7,9,13,15,19-hexaenoate
  unnamed reaction, rxn44796; dG'0 3.8 +/- 0.7 kcal/mol (eQuilibrator); MetaCyc RXN66-518
R2-2OH-Straight-Chain-234-Sat-FA-CoA <=> Formyl-CoA + Long-chain aldehyde
  unnamed reaction, rxn44797; MetaCyc RXN66-475
2-hydroxyeriodictyol <=> 1-(3,4-dihydroxyphenyl)-3-(2,4,6-trihydroxyphenyl)propane-1,3-dione
  2-hydroxyeriodictyol tautomerase, rxn44798; MetaCyc RXN-14078
Isovitexin 2''-O-beta-D-glucoside + UDP-D-galactopyranose => UDP + 2 H+ + isovitexin 2''-O-beta-D-glucosyl 7-O-galactoside
  unnamed reaction, rxn44799; MetaCyc RXN-16845
1,2-Diacyl-3-O-(alpha-D-glucopyranosyl)-sn-glycerol + UDP-D-galactopyranose <=> UDP + H+ + 12-DAG-alpha-D-GAL-alpha-D-Glc
  unnamed reaction, rxn44800; MetaCyc RXN-18054; Rhea 52696, 52697, 52698, 52699
GDP-4-dehydro-D-rhamnose <=> GDP-3-dehydro-6-deoxy-alpha-D-mannose
  GDP-4-dehydro-6-deoxy-mannose-3,4-isomerase, rxn44801; dG'0 -0.0 +/- 0.0 kcal/mol (eQuilibrator); MetaCyc RXN-15969
H2O + A-5-prime-PP-5-prime-DNA <=> AMP + 3 H+ + 5-Phospho-terminated-DNAs
  unnamed reaction, rxn44802; MetaCyc RXN-17913
2 ATP + L-Alanine + L-Serine + QXC-ACP <=> 2 PPi + 2 AMP + 2 H+ + QXC-D-Ser-L-Ala-NRPS
  unnamed reaction, rxn44804; MetaCyc RXN-17159
H2O + CO2 => Formate + UTP + H+
  unnamed reaction, rxn44805; MetaCyc RXN0-724; not balanced as written (MI:C:-9/H:-11/N:-2/O:-14/P:-3|CI:4)
NADH + O2 + H+ + Fluorobenzene => H2O + NAD + 4-Fluorophenol
  unnamed reaction, rxn44806; MetaCyc RXN-18390
O2 + 4 Coniferol => 2 H2O + 4 coniferyl alcohol radical
  unnamed reaction, rxn44807; MetaCyc RXN-17351
Echinenone + 2 Plastoquinol-9 => H2O + beta-Carotene + 2 Plastoquinone A
  unnamed reaction, rxn44810; MetaCyc RXN-16449
aldehydo-tyvelose <=> tyvelose
  unnamed reaction, rxn44811; dG'0 0.0 +/- 0.0 kcal/mol (eQuilibrator); MetaCyc RXN-15223
ATP + 2 H+ + CPD-11933 <=> ADP + Bisdiphospho-myo-inositol-polyphosphates
  unnamed reaction, rxn44813; MetaCyc RXN3O-347
aloenin => D-Glucose + hexaketide pyrone
  unnamed reaction, rxn44814; MetaCyc RXN-10729; not balanced as written (MI:C:1/H:1/O:-1|CI:1)
O2 + H+ + 3-oxocholest-4-en-26-al + 2 Reduced-ferredoxins <=> H2O + 3-oxocholest-4-en-26-oate + 2 Oxidized-ferredoxins
  unnamed reaction, rxn44815; MetaCyc RXN-12849
NADP + Deoxycholate <=> NADPH + H+ + 12alpha-hydroxy-3-oxo-5beta-cholan-24-oate
  unnamed reaction, rxn44816; dG'0 2.2 +/- 0.4 kcal/mol (eQuilibrator); MetaCyc RXN-17386; Rhea 47480, 47481, 47482, 47483
Acceptor + 3-phenylpropionyl-CoA <=> Cinnamoyl-CoAs + Donor-H2
  unnamed reaction, rxn44817; MetaCyc R242-RXN; not balanced as written (CPDFORMERROR)
H2O + Chitin-NAc-D-glucono-1-5-lactone <=> H+ + Chitin-NAc-2-deoxy-2-amino-D-gluconate
  unnamed reaction, rxn44818; MetaCyc RXN-18079
H2O + 6-O-alpha-D-galactopyranosyl-D-gluconic acid <=> GLCN + alpha-D-Galactose
  unnamed reaction, rxn44819; MetaCyc RXN-17754
N-Terminal amino acid + S-ubi-N-term-specific-UCP-E2-L-cysteine <=> H+ + L-Cysteine-Desulfurases + N-terminal-ubiquitinyl-proteins
  unnamed reaction, rxn44820; MetaCyc RXN-15564
Mercaptopyruvate + L-Cysteine-Desulfurases <=> Pyruvate + C15812
  unnamed reaction, rxn44822; MetaCyc RXN-18702; not balanced as written (MI:C:1/N:1/O:1|CI:-1)
PPi + N-acetyldemethylphosphinothricin adenylate => ATP + H+ + N-Adpt
  unnamed reaction, rxn44823; MetaCyc RXN-17188
Betaine aldehyde hydrate + ETR-Quinones <=> H+ + BET + ETR-Quinols
  unnamed reaction, rxn44824; MetaCyc RXN0-7231
Donor-H2 + (2E,10E,14E,18E)-lycopatetraene <=> Acceptor + (2E,14E,18E)-lycopatriene
  unnamed reaction, rxn44826; MetaCyc RXN-19163; not balanced as written (CPDFORMERROR)
H+ + RH + (11Z,17Z)-14R-hydroxy-icosa-11,17-dienoyl-CoA <=> CoA + CPD-17399
  unnamed reaction, rxn44829; MetaCyc RXN-16157; not balanced as written (CI:-1)
di-trans,poly-cis-Undecaprenyl phosphate + UDP-2-acetamido-4-amino-2,4,6-trideoxy-alpha-D-galactose <=> UMP + 2-acetamido-4-amino-2,4,6-trideoxy-alpha-D-galactosyl-diphospho-ditrans,octacis-undecaprenol
  unnamed reaction, rxn44830; MetaCyc RXN-15377
S-Adenosyl-L-methionine + 13-Dihydrocarminomycin <=> S-Adenosyl-homocysteine + H+ + 13-Dihydrodaunorubicin
  unnamed reaction, rxn44833; MetaCyc RXN-14833
O2 + ent-Kaurene + Reduced flavin <=> H2O + H+ + Kaurenol + Flavin
  ent-kaur-16-ene,NADPH:oxygen oxidoreductase (hydroxylating), rxn44835; MetaCyc 1.14.13.78-RXN
CDPcholine + GalNAc-GalNAc-(Rib-ol)-P-Glc-AATGal-PP-undecaprenol <=> CMP + H+ + (Chol-P-GalNAc)-GalNAc-(Rib-ol)-P-Glc-AATGal-PP-undecaprenol
  unnamed reaction, rxn44837; MetaCyc RXN-18046
tabtoxinine-beta-lactam <=> (2S,5S)-5-(aminomethyl)-5-hydroxy-6-oxopiperidine-2-carboxylate
  unnamed reaction, rxn44839; dG'0 -1.0 +/- 0.5 kcal/mol (eQuilibrator); MetaCyc RXN-19258
2 NADPH + 2 H+ + (9Z)-18-hydroxyoctadec-9-enoyl-CoA <=> 2 NADP + CoA + (9Z)-octadec-9-ene-1,18-diol
  unnamed reaction, rxn44841; dG'0 -5.3 +/- 0.6 kcal/mol (eQuilibrator); MetaCyc RXN-16404
Sulfite + L-Cysteine-Desulfurases <=> H2O + SoxY-Systeine-Sulfinate
  unnamed reaction, rxn44842; MetaCyc RXN-15347, RXN-22696
S-benzyl-L-cysteine sulfoxide <=> Dehydroalanine + PMSA
  unnamed reaction, rxn44843; MetaCyc RXN-11524
2 NADPH + 3 H+ + (8E,10E)-dodeca-8,10-dienoate <=> H2O + 2 NADP + (8E,10E)-dodeca-8,10-dienol
  unnamed reaction, rxn44845; dG'0 1.7 +/- 0.6 kcal/mol (eQuilibrator); MetaCyc RXN-16543
2 GDP-beta-L-fucose + Man3-GlcNAc4-Xyl-Fuc-Gal2-Proteins <=> 2 GDP + 2 H+ + Man3-GlcNAc4-Xyl-Fuc3-Gal2-Proteins
  unnamed reaction, rxn44846; MetaCyc RXN-19011
H2O + 2-Arachidonoylglycerol => H+ + Glycerol + Arachidonate
  unnamed reaction, rxn44847; MetaCyc RXN-18935; Rhea 26132, 26133, 26134, 26135
O2 + 4-Coumaroylshikimate + Reduced flavin <=> H2O + H+ + Flavin + caffeoylshikimate
  unnamed reaction, rxn44848; MetaCyc RXN-2581
beta-Glucogallin + Pentagalloyl-beta-D-glucose <=> D-Glucose + 3-O-digalloyl-1,2,4,6-tetra-O-beta-D-galloylglucose
  unnamed reaction, rxn44850; dG'0 4.4 +/- 0.6 kcal/mol (eQuilibrator); MetaCyc RXN-8722
H2O + Charged-GLY-tRNAs <=> Glycine + ALA-tRNAs
  unnamed reaction, rxn44852; MetaCyc RXN-19726
2 H2O + TTP => 2 Phosphate + 2 H+ + dTMP
  unnamed reaction, rxn44853; dG'0 -14.6 +/- 0.7 kcal/mol (eQuilibrator); MetaCyc RXN-14200; Rhea 64956, 64957, 64958, 64959
3 O2 + 3 Reduced flavin + 29-norlanosterol <=> 4 H2O + Formate + 4 H+ + 3 Flavin + 4alpha-methyl-5alpha-cholesta-8,14,24-trien-3beta-ol
  4alpha,14alpha-dimethyl-5alpha-cholesta-8,24-dien-3beta-ol 14-demethylase, rxn44854; MetaCyc RXN-11881
H2O + 1D-myo-inositol (2,5) bisphosphate => Phosphate + 1D-myo-inositol (2) monophosphate
  unnamed reaction, rxn44855; dG'0 -3.7 +/- 0.4 kcal/mol (eQuilibrator); MetaCyc RXN-17493; Rhea 68324, 68325, 68326, 68327
(2Z,4S,5R)-2-amino-4,5,6-trihydroxyhex-2-enoate => (4S,5R)-4,5,6-trihydroxy-2-iminohexanoate
  unnamed reaction, rxn44856; MetaCyc RXN-15572; Rhea 49540, 49541, 49542, 49543
O2 + H+ + 4alpha-formyl,4beta,14alpha-dimethyl-9beta,19-cyclo-5alpha-ergost-24(241)-en-3beta-ol + 2 FERROCYTOCHROME-B5 <=> H2O + 4alpha-carboxy-4beta,14alpha-dimethyl-9beta,19-cyclo-5alpha-ergost-24(241)-en-3beta-ol + 2 FERRICYTOCHROME-B5
  unnamed reaction, rxn44857; MetaCyc RXN-11927
NADPH + O2 + H+ + miltiradiene => 2 H2O + NADP + dehydroabietadiene
  unnamed reaction, rxn44858; MetaCyc RXN-16785
ATP + L-Proline + ACP <=> PPi + AMP + Bmp1-L-proline
  unnamed reaction, rxn44859; MetaCyc RXN-19069; not balanced as written (MI:C:3/H:4/N:1/O:1/R:1|CI:2)
Glycerol-3-phosphate + Menaquinones <=> Glycerone-phosphate + Menaquinols
  unnamed reaction, rxn44862; MetaCyc RXN-15740
UDP-xylose + Cyanidin 3-O-glucoside <=> UDP + H+ + cyanidin 3-O-[2"-O-(xylosyl)] glucoside
  unnamed reaction, rxn44863; dG'0 -2.3 +/- 0.5 kcal/mol (eQuilibrator); MetaCyc RXN-15326
L-Tyrosine <=> Phenol + Dehydroalanine
  unnamed reaction, rxn44864; MetaCyc RXN-15579; Rhea 42980, 42981, 42982, 42983
O2 + 2 H+ + 1-18:1-2-16:0-phosphatidylglycerol + 2 Reduced-ferredoxins <=> 2 H2O + 1-(9Z,12Z-octadecadienoyl)-2-hexadecanoyl-sn-glycero-3-phospho-(1'-sn-glycerol) + 2 Oxidized-ferredoxins
  unnamed reaction, rxn44865; MetaCyc RXN-8316
O2 + alpha-Amyrin + Reduced flavin <=> H2O + H+ + Flavin + urs-12-ene-3,28-diol
  unnamed reaction, rxn44866; MetaCyc RXN-13500
GlcNAc-GlcA-GlcNAc-GlcA-Gal-Gal-Xyl-Core <=> Heparan
  unnamed reaction, rxn44867; MetaCyc RXN-16327; not balanced as written (MI:C:20/H:26/N:1/O:17/R:1|CI:-2)
ATP + L-Tyrosine + CPD-17151 <=> PPi + AMP + H+ + ACP + preaspyridone A
  aspyridone A synthetase, rxn44871; MetaCyc RXN-15918; not balanced as written (CI:-1)
NADH + O2 + H+ + 2-chloro-6-nitrotoluene => NAD + Nitrite + 4-chloro-3-methylcatechol
  unnamed reaction, rxn44872; MetaCyc RXN-16803; Rhea 57776, 57777, 57778, 57779
H+ + Malonyl-acyl-carrierprotein- + VL-Monounsaturated-acyl-ACPs <=> CO2 + ACP + 3-Oxoacyl-[acyl-carrier protein]
  unnamed reaction, rxn44873; MetaCyc RXN-19846; not balanced as written (MI:C:-15/H:-28/N:-3/O:-8/P:-1/R:-1|CI:-1)
2 NADPH + O2 + Trichloroacetate => 2 NADP + 2 H+ + 3 Cl- + Oxalate
  unnamed reaction, rxn44874; MetaCyc RXN-9150
O2 + 5,10-dihydro-phenazine-1-carboxylate => H2O2 + phenazine-1-carboxylic acid
  unnamed reaction, rxn44877; MetaCyc RXN-17694; Rhea 49956, 49957, 49958, 49959
2-Oxoglutarate + L-Lysine <=> L-Glutamate + 2-Oxo-6-aminocaproate
  unnamed reaction, rxn44879; dG'0 -2.1 +/- 0.6 kcal/mol (eQuilibrator); MetaCyc RXN66-565
H2O + ginsenoside Rb2 => D-Glucose + ginsenoside C-O
  unnamed reaction, rxn44880; dG'0 -3.2 +/- 0.4 kcal/mol (eQuilibrator); MetaCyc RXN-14608
2 O2 + 3-hydroxy-4-keto-beta,beta-carotene + 2 Donor-H2 <=> 3 H2O + Adonirubin + 2 Acceptor
  unnamed reaction, rxn44881; MetaCyc RXN-8215; not balanced as written (CPDFORMERROR)
ATP + L-Alanine + Jasmonate <=> PPi + AMP + H+ + (+)-7-epi-jasmonoyl-L-alanine
  unnamed reaction, rxn44882; dG'0 -7.7 +/- 0.6 kcal/mol (eQuilibrator); MetaCyc RXN-18473
H2O + 1D-myo-inositol (2,3,4,5) tetrakisphosphate <=> Phosphate + 1D-myo-inositol (2,4,5) trisphosphate
  unnamed reaction, rxn44883; dG'0 -0.6 +/- 0.4 kcal/mol (eQuilibrator); MetaCyc RXN-17489; Rhea 68316, 68317, 68318, 68319
2 O2 + Zeaxanthin + 2 Donor-H2 <=> 3 H2O + Adonixanthin + 2 Acceptor
  unnamed reaction, rxn44884; MetaCyc RXN-8189; not balanced as written (CPDFORMERROR)
3 O2 + 3 Reduced flavin + MK-4 <=> 4 H2O + 4 H+ + 3 Flavin + omega-carboxymenaquinone-4
  unnamed reaction, rxn44885; MetaCyc RXN-19676
Acceptor + 2 hemigossypol-6-methyl ether <=> gossypol-6,6'-dimethyl ether + Donor-H2
  unnamed reaction, rxn44888; MetaCyc RXN-9051; not balanced as written (CPDFORMERROR)
C11476 <=> L-xylopyranose
  unnamed reaction, rxn44890; dG'0 -1.9 +/- 0.3 kcal/mol (eQuilibrator); MetaCyc RXN-14504
O2 + Acceptor + E-11-methyl-12-octadec-12-enoate-lipid <=> H2O + Donor-H2 + epoxy-11-methyl-octadecadienoate-lipid
  unnamed reaction, rxn44891; MetaCyc RXN-16881; not balanced as written (CPDFORMERROR)
GSH + Deaminated-Amine-Donors <=> H+ + Aminated-Amine-Donors + N-(4-oxoglutaryl)-L-cysteinylglycine
  unnamed reaction, rxn44892; MetaCyc RXN-18695; not balanced as written (CI:1)
H2O + emodin dianthrone => Emodin + 1,3,8-Trihydroxy-6-methylanthrone
  unnamed reaction, rxn44893; MetaCyc RXN-14896
H2O + Lactulose => D-Fructose + beta D-Galactose
  unnamed reaction, rxn44900; dG'0 -2.6 +/- 0.4 kcal/mol (openTECR); MetaCyc RXN-17726
O2 + Reduced flavin + Long-Chain-Alkanes <=> H2O + H+ + Flavin + Long-chain-alcohols
  unnamed reaction, rxn44901; MetaCyc RXN-4443
2'-N,N-dihydroxy-nocardicin c => H2O + Nocardicin A
  unnamed reaction, rxn44902; MetaCyc RXN-17842
2 S-Adenosyl-L-methionine + dTDP-3-amino-2,3,6-trideoxy-D-threo-hexopyranos-4-ulose <=> 2 S-Adenosyl-homocysteine + 2 H+ + dTDP-3-N,N-dimethylamino-4-oxo-2,3,6-trideoxy-alpha-D-glucose
  dTDP-3-amino-4-oxo-2,3,6-trideoxy-alpha-D-glucose methyltransferase, rxn44903; MetaCyc RXN-13667
O2 + Kaempferol + Reduced flavin <=> H2O + Quercetin + Flavin
  unnamed reaction, rxn44904; MetaCyc RXN-12510
24-methyldesmosterol + Donor-H2 <=> Acceptor + (24S)-methylcholest-5-en-3beta-ol
  unnamed reaction, rxn44907; MetaCyc RXN-8353; not balanced as written (CPDFORMERROR)
O2 + GSH + 4-Methylthiobutanaldoxime + Reduced flavin <=> 2 H2O + H+ + Flavin + 4-methylthiobutylhydroximoyl-glutathione
  unnamed reaction, rxn44911; MetaCyc RXN-18161
ATP + S-Adenosyl-L-methionine + L-Valine + CPD-17921 <=> PPi + AMP + S-Adenosyl-homocysteine + 2 H+ + CPD-17922
  aureobasidin A synthetase, rxn44912; MetaCyc RXN-16643
NADP + POLY-HYDROXYLATED-TETRAKETIDE-PYRONE <=> NADPH + H+ + HYDROXYLATED-TETRAKETIDE-PYRONE
  unnamed reaction, rxn44913; MetaCyc RXN-12182
2-(6'-Methylthio)hexylmalate <=> H2O + 2-[(2'-methylsulfanyl)hexyl]maleate
  unnamed reaction, rxn44914; dG'0 1.6 +/- 0.5 kcal/mol (eQuilibrator); MetaCyc RXN-18190
Butyryl-CoA + n-Butanol <=> CoA + butyl butanoate
  unnamed reaction, rxn44915; MetaCyc RXN-18672; Rhea 65400, 65401, 65402, 65403
H+ + Charged-PHE-tRNAs + Protein-N-terminal-L-Lysine <=> PHE-tRNAs + L-phenylalanyl-L-lysyl-Protein
  unnamed reaction, rxn44917; MetaCyc RXN-17848
O2 + Liquiritigenin + Reduced flavin <=> H2O + H+ + 2,7,4'-Trihydroxyisoflavanone + Flavin
  unnamed reaction, rxn44918; MetaCyc RXN-3283
O2 + Fusicocca-2,10(14)-diene + Reduced flavin <=> H2O + H+ + Flavin + fusicocca-2,10(14)-diene-8beta-ol
  fusicocca-2,10(14)-diene 8-hydroxylase, rxn44921; MetaCyc RXN-15591
Charged-ARG-tRNAs + N-terminal-L-cysteine-sulfonate <=> ARG-tRNAs + L-arginyl-3-sulfo-L-alaninyl-Peptides
  unnamed reaction, rxn44922; MetaCyc RXN-17891
C78-alpha-mycolate-pks13 + D-mannopyranosyl-1-phosphoheptaprenol <=> H+ + RH + 6-O-mycolyl-beta-D-mannopyranosyl-1-phosphoheptaprenol
  C78-alpha-mycolate-O-mycolyltransferase, rxn44923; MetaCyc RXN1G-288; not balanced as written (CI:1)
O2 + Oleate + Reduced flavin <=> H2O + H+ + Flavin + cis-9,10-Epoxystearic acid
  unnamed reaction, rxn44924; MetaCyc RXN-12143
dTDP-3-N,N-dimethylamino-4-oxo-2,3,6-trideoxy-alpha-D-glucose <=> dTDP-3-N,N-dimethylamino-4-oxo-2,3,6-trideoxy-alpha-L-glucose
  unnamed reaction, rxn44926; dG'0 0.0 +/- 0.0 kcal/mol (eQuilibrator); MetaCyc RXN-13659
S-Adenosyl-L-methionine + Demethyllactenocin <=> S-Adenosyl-homocysteine + H+ + lactenocin
  unnamed reaction, rxn44927; MetaCyc RXN-15070
NAD + D-3-HYDROXYACYL-COA <=> NADH + H+ + 3-KETOACYL-COA
  unnamed reaction, rxn44929; MetaCyc RXN66-485
H2O + N-Ac-L-methionyl-L-asparaginyl-Protein <=> N-Acetylmethionine + N-terminal-asparagine
  unnamed reaction, rxn44930; MetaCyc RXN-17892
Acetyl-CoA + Sophorosyloxy-Fatty-Acids <=> CoA + Sophorosyloxy-FAs-O-6-Acet
  unnamed reaction, rxn44931; MetaCyc RXN-13887; not balanced as written (CPDFORMERROR)
aldehydo-octose 8-phosphate <=> D-erythro-D-gluco-octose 8-phosphate
  unnamed reaction, rxn44934; dG'0 -2.0 +/- 0.2 kcal/mol (eQuilibrator); MetaCyc RXN-15792
H2O + podophyllotoxin 7-glucopyranoside => D-Glucose + Podophyllotoxin
  podophyllotoxin 7-glucoside glucosidase, rxn44935; dG'0 -3.2 +/- 0.4 kcal/mol (eQuilibrator); MetaCyc RXN-15507
O2 + H+ + Paraxanthine + NADH-P-OR-NOP <=> H2O + Formaldehyde + 7-Methylxanthine + NAD-P-OR-NOP
  paraxanthine N1-demethylase (NADH), rxn44936; MetaCyc RXN-11517
H2O + 2-Hydroxy-6-oxo-7-methylocta-2,4-dienoate => H+ + Isobutyrate + (2Z)-2-hydroxypenta-2,4-dienoate
  unnamed reaction, rxn44939; dG'0 -12.3 +/- 0.6 kcal/mol (eQuilibrator); MetaCyc RXN-668
Methanophenazine + Acceptor <=> Donor-H2 + 2-(geranylfernesyl)phenazine
  unnamed reaction, rxn44940; MetaCyc RXN-18524; not balanced as written (CPDFORMERROR)
Malonyl-acyl-carrierprotein- + a cis,cis-delta17,29-C48:2-[acp] <=> CO2 + ACP + a cis,cis-delta19,31-3-oxo-C50:2-[acp]
  cis,cis-delta19,31-3-oxo-C50:2-[acyl-carrier protein] synthase, rxn44941; MetaCyc RXN1G-883
O2 + 2 H+ + 2 Reduced-ferredoxins + 2'-hydroxy-2-ketospirilloxanthin <=> H2O + 2 Oxidized-ferredoxins + 2',2'-dihydroxy-2-ketospirilloxanthin
  unnamed reaction, rxn44942; MetaCyc RXN-15630
UDP-glucose + 4-Hydroxylamino-2,6-dinitrotoluene => UDP + H+ + 4-HADNT C-glucoside
  4-hydroxylamino-2,6-dinitrotoluene 3-C-glucosyltransferase, rxn44944; dG'0 -14.0 +/- 0.7 kcal/mol (eQuilibrator); MetaCyc RXN-9749
2 H2O + CoA + Acceptor + 2-[(1R,6S)-1,6-dihydroxycyclohexa-2,4-dien-1-yl]acetyl-coA <=> Acetyl-CoA + H+ + (3S)-3-Hydroxyadipyl-CoA + Donor-H2
  unnamed reaction, rxn44945; MetaCyc RXN0-2043; not balanced as written (CPDFORMERROR)
L-Pipecolate + NAD-P-OR-NOP <=> 2 H+ + delta1-Piperideine-2-carboxylate + NADH-P-OR-NOP
  unnamed reaction, rxn44946; MetaCyc RXN-8166
ATP + N4-acetyl-N4-hydroxy-1-aminopropane + (citryl)-N-(3-aminopropyl)-N-hydroxyacetamide <=> PPi + AMP + H+ + rhizobactin 1021 core
  unnamed reaction, rxn44948; dG'0 -7.8 +/- 0.5 kcal/mol (eQuilibrator); MetaCyc RXN-19518
2 Tetrachloromethane + Donor-H2 <=> 2 H+ + 2 Cl- + Acceptor + 2 trichloromethyl radical
  unnamed reaction, rxn44949; MetaCyc RXN-8401; not balanced as written (CPDFORMERROR)
H2O + 2,4-Dimethylphenol + Acceptor <=> Donor-H2 + 4-hydroxy-3-methylbenzyl alcohol
  unnamed reaction, rxn44950; MetaCyc RXN-16967; not balanced as written (CPDFORMERROR)
Tetrahydrobiopterin + NAD-P-OR-NOP <=> H+ + Dihydrobiopterin + NADH-P-OR-NOP
  unnamed reaction, rxn44951; MetaCyc RXN-14245
NADPH + H+ + L-xylo-3-hexulose <=> NADP + Sorbitol
  unnamed reaction, rxn44953; dG'0 -5.8 +/- 0.5 kcal/mol (eQuilibrator); MetaCyc RXN-12080; Rhea 51552, 51553, 51554, 51555
3 H+ + 3 Malonyl-CoA + 7-hydroxydodecanoyl-CoA <=> 4 CoA + 3 CO2 + 2-(8-hydroxy-2-oxotridecyl)-6-oxopyran-4-olate
  unnamed reaction, rxn44956; MetaCyc RXN-16407
NADP + (S)-3-chloro-1-phenyl-1-propanol <=> NADPH + H+ + 3-chloro-1-phenyl-1-propanone
  unnamed reaction, rxn44957; dG'0 6.4 +/- 0.3 kcal/mol (eQuilibrator); MetaCyc RXN-14687
D-Gal-NAc--Glycoproteins + UDP-D-galactopyranose <=> UDP + H+ + Core1
  unnamed reaction, rxn44958; MetaCyc 2.4.1.122-RXN
Acceptor + C87-trans-keto-mycolate-pks13 <=> Donor-H2
  3-oxo-C87-trans-keto-mycolate reductase, rxn44959; MetaCyc RXN1G-1530; not balanced as written (CPDFORMERROR)
Cis-vaccenoyl-ACPs + (Z)-11-octadecenoic acylglycerol 3-phosphate <=> ACP + 1,2-(11Z-octadecenoyl)-sn-glycerol-3-phosphate
  unnamed reaction, rxn44960; MetaCyc RXN-17015
NADH + O2 + H+ + 1,4-dinitrobenzene => NAD + Nitrite + 4-Nitrocatechol
  unnamed reaction, rxn44961; MetaCyc RXN-16801; Rhea 57784, 57785, 57786, 57787
H2O + 2-(glutathion-S-yl)-propene <=> Glycine + gamma-L-glutamyl-[(S)-allyl]-L-cysteine
  unnamed reaction, rxn44962; dG'0 -2.5 +/- 0.6 kcal/mol (eQuilibrator); MetaCyc RXN-16195
Acceptor + CBNRA <=> 5-hydroxy-2-methyl-2-(4-methylpent-3-enyl)-7-pentyl-chromene-6-carboxylic acid + Donor-H2
  unnamed reaction, rxn44963; MetaCyc RXN-7868; not balanced as written (CPDFORMERROR)
hn + a dimer of adjacent thymidine and 2'-deoxycytidine in DNA <=> adjacent thymidine-2'-deoxycytidine in DNA
  unnamed reaction, rxn44964; MetaCyc RXN-19247
Acetyl-CoA + (3Z)-Dodecenoyl-CoA <=> CoA + 3-keto-5-cis-tetradecenoyl-CoA
  unnamed reaction, rxn44968; dG'0 7.4 +/- 0.4 kcal/mol (eQuilibrator); MetaCyc RXN-14394; Rhea 47460, 47461, 47462, 47463
NADPH + H+ + (2E,9Z,12Z,15Z,18Z,21Z)-tetracosahexaenoyl-CoA => NADP + (9Z,12Z,15Z,18Z,21Z)-Tetracosaheptaenoyl-CoA
  unnamed reaction, rxn44969; dG'0 -15.5 +/- 0.4 kcal/mol (eQuilibrator); MetaCyc RXN-16131; Rhea 39479, 39480, 39481, 39482
Dopaquinone + Cysteinyldopa <=> L-Dopa + 5-S-cysteinyldopaquinone
  unnamed reaction, rxn44970; MetaCyc RXN-18895
2-hydroxy-6-(1H-indol-3-yl)-5-(3-methylbut-2-en-1-yl)-3-[2-(2-methylbut-3-en-2-yl)-1H-indol-3-yl]-1,4-benzoquinone => asterriquinone C1
  unnamed reaction, rxn44972; MetaCyc RXN-15610; not balanced as written (MI:C:5/H:8/O:-1)
NADPH + H+ + 3-Dehydroecdysone <=> NADP + 3-Epiecdysone
  unnamed reaction, rxn44973; dG'0 -2.2 +/- 0.4 kcal/mol (eQuilibrator); MetaCyc RXN-14743
O2 + H+ + (1R,6R)-1,2,5,5a,6,7-hexahydrophenazine-1,6-dicarboxylate => CO2 + H2O2 + (1R,10aS)-1,4,10,10a-tetrahydrophenazine-1-carboxylate
  unnamed reaction, rxn44976; MetaCyc RXN-17689; Rhea 49904, 49905, 49906, 49907
H+ + 3-carboxy-6-(methylsulfanyl)-2-oxohexanoate => CO2 + 2-Oxo-6-methylthiohexanoic acid
  unnamed reaction, rxn44978; MetaCyc RXN-18209
O2 + 2-nonaprenyl-3-methyl-6-methoxy-1,4-benzoquinol + Donor-H2 <=> H2O + Acceptor + 3-demethylubiquinol-9
  unnamed reaction, rxn44980; MetaCyc RXN-9243; not balanced as written (CPDFORMERROR)
S-Adenosyl-L-methionine + Cytochrome-c-N-O-methyl-arginines <=> S-Adenosyl-homocysteine + H+ + Protein-N-Nprime-omega-dimethyl-arginine
  unnamed reaction, rxn44983; MetaCyc RXN-16892
(2Z,3Z)-deca-2,3-dienoyl-N-acetylcysteamine <=> 2,3-decadienoyl-N-acetylcysteamine
  unnamed reaction, rxn44985; MetaCyc RXN-18751
2 H2O + 2 Juglone => 2 3,5-dihydroxy-1,4-naphthoquinol
  unnamed reaction, rxn44987; MetaCyc RXN-18102
Ceramide + UDP-D-galactopyranose <=> UDP + H+ + A-GALACTOSYLCERAMIDE
  unnamed reaction, rxn44988; MetaCyc 2.4.1.47-RXN
O2 + H+ + 2 Reduced-ferredoxins + N-methyl-L-valyl-L-tryptophanol <=> 2 H2O + 2 Oxidized-ferredoxins + (-)-indolactam V
  unnamed reaction, rxn44989; MetaCyc RXN-17003
S-Adenosyl-L-methionine + Syringetin <=> S-Adenosyl-homocysteine + 2 H+ + 3',4',5'-trimethylmyricetin
  syringetin 4'-O-methyltransferase, rxn44990; MetaCyc RXN-13917
S-Adenosyl-L-methionine + Patuletin <=> S-Adenosyl-homocysteine + Eupatolitin
  unnamed reaction, rxn44991; MetaCyc RXN-13903
beta-Glucogallin + 2-O-digalloyl-1,3,4,6-tetra-O-beta-D-galloylglucose <=> D-Glucose + 2,4-O-digalloyl-1,3,6-tri-O-beta-D-galloylglucose
  unnamed reaction, rxn44992; dG'0 4.5 +/- 0.6 kcal/mol (eQuilibrator); MetaCyc RXN-8725
O2 + Reduced flavin + (1S,15R,16S)-4-methoxy-9-azatetracyclo[7.6.1.02,7.012,16]hexadeca-2,4,6,12-tetraene-5,15-diol <=> 2 H2O + H+ + Caranine + Flavin
  unnamed reaction, rxn44993; MetaCyc RXN-18153
N-hydroxyhistamine + DHB-methyloxazolinyl-BasB <=> ACP + acinetobactin
  unnamed reaction, rxn44995; MetaCyc RXN-19489; not balanced as written (MI:C:-3/H:-3/N:-1/O:-1/R:-1|CI:-1)
2 H2O + Guanosine 3',5'-bis(diphosphate) => 2 Phosphate + 3 H+ + guanosine 3',5'-bis(dihydrogen phosphate)
  unnamed reaction, rxn44996; MetaCyc RXN0-7291
ATP + BCCP-monomers <=> PPi + H+ + RNA-Ligase-L-lysine-adenylate
  unnamed reaction, rxn44997; MetaCyc RXN-17925
O2 + Reduced flavin + 7beta-hydroxy-ent-sandaracopimaradiene <=> H2O + H+ + Flavin + oryzalexin D
  7beta-hydroxy-sandaracopimradiene hydroxylase, rxn44999; MetaCyc RXN-15441
UDP-xylose + 2-N-linked-Glycan <=> UDP + H+ + Man3-GlcNAc3-Xyl-Proteins
  unnamed reaction, rxn45001; MetaCyc RXN-19007
H2O + Chitin-NAc-2-deoxy-2-amino-D-gluconate <=> N-Acetyl-D-glucosaminate + Chitobiose
  unnamed reaction, rxn45004; MetaCyc RXN-18084; not balanced as written (MI:C:-8/H:-12/N:-1/O:-5/R:-1)
H2O + 2-LYSOPHOSPHATIDYLETHANOLAMINES <=> Glycerophosphoethanolamine + Carboxylates
  unnamed reaction, rxn45005; MetaCyc RXN-19312
Acetate + Pentanoyl-CoA <=> Acetyl-CoA + Valerate
  unnamed reaction, rxn45006; dG'0 1.5 +/- 1.5 kcal/mol (dGPredictor); MetaCyc RXN-15727; also called pentanoyl-CoA:acetate CoA-transferase
2 O2 + 2 Reduced flavin + FLAVANONES <=> 2 H2O + 2 Flavin + 3-5-Dihydroxy-Flavanones
  unnamed reaction, rxn45008; MetaCyc RXN-13192; not balanced as written (MI:R:-2|CI:-2)
O2 + H+ + Rubrofusarin + NADH-P-OR-NOP <=> H2O + NAD-P-OR-NOP + 9-hydroxyrubrofusarin
  unnamed reaction, rxn45010; MetaCyc RXN-16924
2 H2O + XLLG xyloglucan oligosaccharide => 2 Galactose + XXXG xyloglucan oligosaccharide
  xyloglucan XLLG oligosaccharide beta-galactosidase, rxn45012; MetaCyc RXN-12400
H2O + NADP + 3-hydroxy-5-methylbenzaldehyde => NADPH + 2 H+ + 3-hydroxy-5-methyl-benzoate
  unnamed reaction, rxn45013; dG'0 -8.6 +/- 0.4 kcal/mol (eQuilibrator); MetaCyc RXN-16956
1-O-4-hydroxybenzoyl-beta-D-glucose + delphinidin 3-O-rutinoside-7-O-(6-O-(p-hydroxybenzoyl)-glucoside) <=> 4-Hydroxybenzoate + delphinidin 3-O-rutinoside-7-O-(6-O-(4-O-(glucosyl)-oxybenzoyl)-glucoside)
  delphinidin 3-rutinoside 7-p-hydroxybenzoyl-(glucosyl)-glucosyltransferase, rxn45014; MetaCyc RXN-15353
NADP + (3R)-3-(2,4-dihydroxyphenyl)-3,4-dihydro-2H-1-benzopyran-4,7-diol <=> NADPH + H+ + 2'-Hydroxydihydrodaidzein
  unnamed reaction, rxn45015; dG'0 2.1 +/- 0.4 kcal/mol (eQuilibrator); MetaCyc RXN-4504
NADH + O2 + H+ + Styrene => H2O + NAD + (R)-2-phenyloxirane
  unnamed reaction, rxn45017; MetaCyc RXN-17597